Reaction: UDP-N-acetyl-alpha-D-galactosamine (MNXM1100890) + N-acetyl-alpha-D-galactosaminyl-(1->3)-N,N'-diacetyl-alpha-D-bacillosaminyl-tri-trans,hepta-cis-undecaprenyl diphosphate (MNXM1372585) = UDP (MNXM1102128) + H(+) (MNXM1) + N-acetyl-alpha-D-galactosaminyl-(1->4)-N-acetyl-alpha-D-galactosaminyl-(1->3)-N,N'-diacetyl-alpha-D-bacillosaminyl-tri-trans,heptacis-undecaprenyl diphosphate (MNXM97088)
Mass and charge balanced.
Compounds:
- UDP-N-acetyl-alpha-D-galactosamine (MNXM1100890; chebi:67138), C17H25N3O17P2, charge -2, SMILES CC(=O)N[C@H]1[C@@H](OP(=O)([O-])OP(=O)([O-])OC[C@H]2O[C@@H](N3C=CC(=O)NC3=O)[C@H](O)[C@@H]2O)O[C@H](CO)[C@H](O)[C@@H]1O
- N-acetyl-alpha-D-galactosaminyl-(1->3)-N,N'-diacetyl-alpha-D-bacillosaminyl-tri-trans,hepta-cis-undecaprenyl diphosphate (MNXM1372585; chebi:68652), C73H119N3O16P2, charge -2, SMILES CC(=O)N[C@H]1[C@@H](O[C@@H]2[C@@H](NC(C)=O)[C@@H](OP(=O)([O-])OP(=O)([O-])OC/C=C(/C)CC/C=C(/C)CC/C=C(/C)CC/C=C(/C)CC/C=C(/C)CC/C=C(/C)CC/C=C(/C)CC/C=C(\C)CC/C=C(\C)CC/C=C(\C)CCC=C(C)C)O[C@H](C)[C@H]2NC(C)=O)O[C@H](CO)[C@H](O)[C@@H]1O
- UDP (MNXM1102128; chebi:58223), C9H11N2O12P2, charge -3, SMILES O=C1C=CN([C@@H]2O[C@H](COP(=O)([O-])OP(=O)([O-])[O-])[C@@H](O)[C@H]2O)C(=O)N1
- H(+) (MNXM1; mnx:PROTON), H, charge 1, SMILES [H+]
- N-acetyl-alpha-D-galactosaminyl-(1->4)-N-acetyl-alpha-D-galactosaminyl-(1->3)-N,N'-diacetyl-alpha-D-bacillosaminyl-tri-trans,heptacis-undecaprenyl diphosphate (MNXM97088; chebi:68651), C81H132N4O21P2, charge -2, SMILES CC(=O)N[C@H]1[C@@H](O[C@@H]2[C@@H](NC(C)=O)[C@@H](OP(=O)([O-])OP(=O)([O-])OC/C=C(/C)CC/C=C(/C)CC/C=C(/C)CC/C=C(/C)CC/C=C(/C)CC/C=C(/C)CC/C=C(/C)CC/C=C(\C)CC/C=C(\C)CC/C=C(\C)CCC=C(C)C)O[C@H](C)[C@H]2NC(C)=O)O[C@H](CO)[C@H](O[C@H]2O[C@H](CO)[C@H](O)[C@H](O)[C@H]2NC(C)=O)[C@@H]1O

The same reaction in each source database:
- MetaCyc: UDP-N-acetyl-alpha-D-galactosamine + N-acetyl-D-galactosaminyl-alpha-(1->3)-N,N'-diacetyl-alpha-D-bacillosaminyl-diphospho-tri-trans,hepta-cis-undecaprenol => N-acetyl-D-galactosaminyl-alpha-(1->4)-N-acetyl-D-galactosaminyl-alpha-(1->3)-N,N'-diacetyl-alpha-D-bacillosaminyl-diphospho-tritrans,heptacis-undecaprenol + UDP + H+
- Rhea: N-acetyl-alpha-D-galactosaminyl-(1->3)-N,N'-diacetyl-alpha-D-bacillosaminyl-tri-trans,hepta-cis-undecaprenyl diphosphate + UDP-N-acetyl-alpha-D-galactosamine = N-acetyl-alpha-D-galactosaminyl-(1->4)-N-acetyl-alpha-D-galactosaminyl-(1->3)-N,N'-diacetyl-alpha-D-bacillosaminyl-tri-trans,heptacis-undecaprenyl diphosphate + UDP + H(+)
- ModelSEED: UDP-N-acetyl-D-galactosamine + N-acetylgalactosaminyl-alpha1,3-N,N'-diacetylbacillosaminyl-alpha1-diphospho-di-trans,octa-cis-undecaprenol = UDP + (N-acetylgalactosaminyl)2-N,N'-diacetylbacillosaminyl-diphospho-di-trans,octa-cis-undecaprenol
- ModelSEED: N-acetylgalactosaminyl-alpha1,3-N,N'-diacetylbacillosaminyl-alpha1-diphospho-di-trans,octa-cis-undecaprenol + UDP-GalNAc = UDP + (N-acetylgalactosaminyl)2-N,N'-diacetylbacillosaminyl-diphospho-di-trans,octa-cis-undecaprenol

Names: (N-acetylgalactosaminyl)2-N,N'-diacetylbacillosaminyl-diphospho-undecaprenol synthase; RXN-13275.c; N-acetylgalactosamine-N,N'-diacetylbacillosaminyl-diphospho-undecaprenol 4-alpha-N-acetylgalactosaminyltransferase
EC numbers: 2.4.1.-; 2.4.1.291 (N-acetylgalactosamine-N,N'-diacetylbacillosaminyl-diphospho-undecaprenol 4-alpha-N-acetylgalactosaminyltransferase)
Source identifiers: MetaCyc RXN-13275, Rhea 34543, ModelSEED rxn23525, ModelSEED rxn42361
MetaNetX MNXR117990
